Pathway figure: Biochemical and Molecular Pathways in Neurodegenerative Diseases: An Integrated View
Paper: Biochemical and Molecular Pathways in Neurodegenerative Diseases: An Integrated View. Nitesh Sanghai, et al. Cells. 2023 Sep;12(18):2318. PMC10527779, F2

Caption: Schematic presentation of various biochemical cross-talks, involving calcium ion (Ca+2), ferrous ion (Fe+2), and Zinc ion (Zn+2) implicated in the progress of neurodegenerative diseases like Alzheimer’s disease (AD), Parkinson’s disease (PD), and amyotrophic lateral sclerosis (ALS). (A). Excitotoxicity (neuronal death) is triggered by the excessive release of excitatory neurotransmitter glutamate (neurotoxic) from the presynaptic neuron and leads to activation of various biochemical cascades leading to neurotoxicity and hence, neuronal death. This process is initiated by the activation of the N-methyl-D-aspartic acid receptors (NMDAR) by excessive glutamate at postsynaptic neurons and thereby the release and accumulation of toxic intraneuronal Ca2+. (B). Glutamate-mediated excitotoxicity is increased because of the astrocyte-mediated downregulation of excitatory amino acid transporters 2 (EAAT2), which slows down the uptake of glutamate from the synaptic cleft and incites the excitotoxicity cascade. (C). Ca2+ overload initiates most of the deleterious downstream mechanisms of the cascade, through increasing Ca2+ overload in mitochondria, induction of proteases (calpains and caspases), decreasing the proton gradient (ΔpH), mitochondrial membrane potential (ΔΨm) and adenosine triphosphate (ATP), activation of phospholipase A2 (PLA2) pathway initiating downstream activation of arachidonic acid and prostaglandin E2 (PGE2), aggravation of mitochondrial and endoplasmic reticulum stress leading to superoxide dismutase (SOD1) and TAR DNA-binding protein (TDP-43) aggregation. (D). Surge of reactive oxygen species (ROS) like hydrogen peroxide (H2O2) and hydroxyl radical (HO•) and reactive nitrogen species (RNS) like nitric oxide (NO•) radical, formation of peroxynitrite anion (ONOO−) increases the intraneuronal Zn2+ mobilization, which targets mitochondria and further exacerbates Ca2+ dysregulation and ROS production. (E). Ca+2 and Fe+2 dysregulation participates in the ferroptosis death of neurons. Iron dysregulation leads to Ca2+ dysregulation and vice versa. Excessive glutamate increases the Fe+2 intake inside the neurons, thereby leading to excitotoxicity and lipid peroxidation via Fenton’s reaction called Ferroptosis. Created with BioRender.com.
